AQUAPORIN_FAMILIES_DELTA_TONOPLAST_INTEGRAL_PROTEIN_FAMILY
Arabidopsis thaliana, PlantGSEA

Aquaporin Families ,Delta tonoplast integral protein family

Collection: other

Genes (34):
- AT1G52180 (Aquaporin-like superfamily protein)
- AT2G29870 (Aquaporin-like superfamily protein)
- BETA-TIP (beta-tonoplast intrinsic protein)
- BRX (DZC (Disease resistance/zinc finger/chromosome condensation-like region) domain containing protein)
- DELTA-TIP (delta tonoplast integral protein)
- GAMMA-TIP (gamma tonoplast intrinsic protein)
- NIP1;2 (NOD26-like intrinsic protein 1;2)
- NIP2;1 (NOD26-like intrinsic protein 2;1)
- NIP4;1 (NOD26-like intrinsic protein 4;1)
- NIP4;2 (NOD26-like intrinsic protein 4;2)
- NIP5;1 (NOD26-like intrinsic protein 5;1)
- NIP6;1 (NOD26-like intrinsic protein 6;1)
- NIP7;1 (NOD26-like intrinsic protein 7;1)
- NLM1 (NOD26-like major intrinsic protein 1)
- PIP1;4 (plasma membrane intrinsic protein 1;4)
- PIP1;5 (plasma membrane intrinsic protein 1;5)
- PIP1A (plasma membrane intrinsic protein 1A)
- PIP1B (plasma membrane intrinsic protein 1B)
- PIP1C (plasma membrane intrinsic protein 1C)
- PIP2;4 (plasma membrane intrinsic protein 2;4)
- PIP2;5 (plasma membrane intrinsic protein 2;5)
- PIP2;8 (plasma membrane intrinsic protein 2;8)
- PIP2A (plasma membrane intrinsic protein 2A)
- PIP2B (plasma membrane intrinsic protein 2)
- PIP2E (plasma membrane intrinsic protein 2E)
- PIP3 (plasma membrane intrinsic protein 3)
- RD28 (Aquaporin-like superfamily protein)
- TIP1;3 (tonoplast intrinsic protein 1;3)
- TIP2 (tonoplast intrinsic protein 2)
- TIP2;2 (tonoplast intrinsic protein 2;2)
- TIP2;3 (tonoplast intrinsic protein 2;3)
- TIP3;1 (Aquaporin-like superfamily protein)
- TIP4;1 (tonoplast intrinsic protein 4;1)
- TIP5;1 (tonoplast intrinsic protein 5;1)
